Organism: Actinobacillus pleuropneumoniae serotype 5b (strain L20)

Sub-pathway: protein N(6)-(lipoyl)lysine from octanoyl-[acyl-carrier-protein]
Step 1 of 2: Octanoyltransferase, gene lipB (APL_1594), UniProt A3N2P2, EC 2.3.1.181
  octanoyl-[ACP] + L-lysyl-[protein] = N(6)-octanoyl-L-lysyl-[protein] + holo-[ACP] + H(+) [RHEA:17665]
  Location: Cytoplasm
  Evidence for the pathway: by sequence model
Step 2 of 2: Lipoyl synthase, gene lipA (APL_1593), UniProt A3N2P1, EC 2.8.1.8
  [[Fe-S] cluster scaffold protein carrying a second [4Fe-4S](2+) cluster] + N(6)-octanoyl-L-lysyl-[protein] + 2 oxidized [2Fe-2S]-[ferredoxin] + 2 S-adenosyl-L-methionine + 4 H(+) = [[Fe-S] cluster scaffold protein] + N(6)-[(R)-dihydrolipoyl]-L-lysyl-[protein] + 4 Fe(3+) + 2 hydrogen sulfide + 2 5'-deoxyadenosine + 2 L-methionine + 2 reduced [2Fe-2S]-[ferredoxin] [RHEA:16585]
  Cofactors: [4Fe-4S] cluster
  Location: Cytoplasm
  Evidence for the pathway: by sequence model

Pathway: protein lipoylation via endogenous pathway (protein modification) in Actinobacillus pleuropneumoniae serotype 5b (strain L20).
